Pathway figure: Terpene and cannabinoid biosynthetic pathways
Paper: Terpene Synthases and Terpene Variation in Cannabis sativa. Judith K. Booth, et al. Plant Physiol. 2020 Sep;184(1):130-147. PMC7479917, F1

Caption: Terpene and cannabinoid biosynthetic pathways. Precursors and intermediates are shown in black, final product classes in green, and enzyme names in purple. Cannabinoid pathway: FAD, Fatty acid desaturase; LOX, lipoxygenase; HPL, hydroperoxide lyase; AAE, acyl activating enzyme. MEP pathway: CMK, 4-Diphosphocytidyl-2-C-methyl-d-erythritol kinase; MDS, 2-C-methyl-d-erythritol 2,4-cyclodiphosphate synthase; MEV pathway: HMGS, 3-HMG-CoA synthase; HMGR, HMG-CoA reductase; MK, MEV kinase; PMK, MEV-3-phosphate kinase; MPDC, MEV-5-pyrophosphate decarboxylase; IDI, isopentenyl diphosphate isomerase; FPPS, farnesyl diphosphate synthase.
